Class: voltage-gated ion channel

Ligands:
Approved drug: gabapentin (activator, activation; pEC50 8.3; human; PMID 30021858)
Approved drug: retigabine (activator, non-selective; pEC50 6.2; human; PMID 11466425)
JNJ-37822681 (activator, activation; pEC50 5.7; human; PMID 40702669)
azetukalner (activator, activation; human)
opakalim (activator, activation; human)
tetraethylammonium (channel blocker; pIC50 1.5; human; PMID 10711337)
linopirdine (inhibitor, non-selective; pIC50 5.4; rat; PMID 9836639)

Target: Kv7.3
Family: Voltage-gated potassium channels (Kv)
Genes: human KCNQ3; mouse Kcnq3; rat Kcnq3